# acsA to ytzK operon

Organism: Bacillus subtilis 168
Source: SubtiWiki

Genes in order:
1. acsA (BSU_29680): acetyl-CoA synthetase)
2. ytzK (BSU_29679): unknown

Repressed by: ccpA, codY
Sigma factor: sigA
